Schematic molecular pathway depicting the changes in the rice root transcriptome under induction treatment by barnyard grass root exudates
Transcriptome analysis reveals that barnyard grass exudates increase the allelopathic potential of allelopathic and non-allelopathic rice (Oryza sativa) accessions. Qi Zhang, et al. Rice (N Y). 2019;12:30. PMC6502933, F6

Schematic molecular pathway depicting the changes in the rice root transcriptome under induction treatment by barnyard grass root exudates. The red color represents upregulated genes, and the green color represents downregulated genes. AUX/IAA, auxin-responsive protein IAA; ARF, auxin response factor; AHP, histidine-containing phosphotransfer protein; NPR1, regulatory protein NPR1; TGA, transcription factor TGA; I: hydroxymethylglutaryl-CoA reductase; II: 1-deoxy-D-xylulose-5-phosphate synthase; III: mevalonate kinase; IV: isopentenyl-diphosphate delta-isomerase; V: diphosphomevalonate decarboxylase; 4CL, 4-coumarate-CoA ligase; CCR, cinnamoyl-CoA reductase
